# PKC

Organism: Saccharomyces cerevisiae
Source: iPTMnet
Note: the organism is that of the substrates

Substrates (phosphorylation sites) (1):
- TPO1 (polyamine transporter TPO1): S19 (UniProt); PMID 15637075
